SB 218078
organism not stated, Comparative Toxicogenomics Database, MeSH C404329

Interactions in context:
- SB 218078 results in decreased expression of and results in decreased activity of CHEK1 protein (PMID 17085670)
